Organism: Arabidopsis thaliana
Source: AraCyc 15.0

Steps:
1. oxygen + L-aspartate => H+ + 2-iminosuccinate + hydrogen peroxide (EC 1.4.3.16)
   enzyme: L-aspartate oxidase, encoded by AT5G14760.1; evidence: computational, experimental, PMID 16698895, 14977569
2. 2-iminosuccinate + glycerone phosphate => quinolinate + 2 H2O + phosphate (EC 2.5.1.72)
   enzyme: quinolinate synthase, encoded by AT5G50210.1; evidence: computational, experimental, PMID 16698895, 14977569
3. 5-phospho-α-D-ribose 1-diphosphate + quinolinate + 2 H+ => β-nicotinate D-ribonucleotide + diphosphate + CO2 (EC 2.4.2.19)
   enzyme: quinolinate phosphoribosyltransferase, encoded by AT2G01350.1; evidence: computational, experimental, PMID 16698895, 14977569
4. H+ + ATP + β-nicotinate D-ribonucleotide => diphosphate + nicotinate adenine dinucleotide (EC 2.7.7.18)
   enzyme: nicotinate-nucleotide adenylyltransferase, encoded by AT5G55810.2; evidence: experimental, PMID 17270012
5. ammonium + ATP + nicotinate adenine dinucleotide => H+ + AMP + diphosphate + NAD+ (EC 6.3.1.5)
   no enzyme is linked to this step in the database
6. ATP + nicotinate adenine dinucleotide + L-glutamine + H2O => H+ + L-glutamate + AMP + diphosphate + NAD+ (EC 6.3.5.1)
   enzyme: NAD+ synthase (glutamine-hydrolysing), encoded by AT1G55090.1; evidence: computational
   follows step 4

Genes (5): AO, QS, QPT, NMNAT, AT1G55090

The pathway described above is: NAD biosynthesis I (from aspartate)

Identifier: PYRIDNUCSYN-PWY
Synonyms: nicotinamide adenine dinucleotide biosynthesis
Pathway class: NAD Biosynthesis
Linked pathways: 5-phospho-α-D-ribose 1-diphosphate -> PRPP biosynthesis I; β-nicotinate D-ribonucleotide -> pyridine nucleotide cycling (plants); NAD+ -> NAD/NADH phosphorylation and dephosphorylation
Evidence: experimental
References: PMID 15086800, 14977569, 14593172, 4422841, 11198422, 16714307, 16698895

Summary:
General background: Nicotinamide adenine dinucleotide (NAD) and its phosphorylated derivative, nicotinamide adenine dinucleotide phosphate (NADP) are two of the most important coenzymes in redox reactions in the cell. Generally, NAD is involved in catabolic reactions, while NADP is involved in anabolic reactions. There is also growing evidence that NAD/NADP is also involved in a number of non-redox reactions where they may serve as substrates e.g. for the production of the calcium agonist cyclic ADP-ribose (cADP-R) [PMID 15086800]. Moreover, metabolites of NAD and NADP such as nicotinic acid adenine dinucleotide phosphate (NAADP) have been shown to play important parts in signaling pathways.

The biosynthesis of NAD is realized via two major pathways, the de novo biosynthesis from L-aspartate (NAD biosynthesis I (from aspartate)) as it takes place in most bacteria and the kynurenine pathway reported for both pro- and eukaryotes where tryptophan degradation is connected with NAD biosynthesis. The late steps of NAD biosynthesis are the same in both biosynthetic routes as they occur via quinolinate, an intermediate common for both pathways [PMID 16714307]. In addition, NAD can be re-mobilized from the pyridine nucleotide cycle (pyridine nucleotide cycling (plants)) where NAD degradation joins the recycling of this essential compound.

In plants current evidence strongly supports the NAD biosynthetic route from L-aspartate. However, the finding of gene homologs encoding enzymes of the early steps in the kynurenine pathway in the genome sequence of rice (Oryza sativa) does not rule out this pathway in monocotyledones and remains to be further investigated [PMID 16698895] [PMID 14977569]. 

About the pathway: The genome of the dicotyledonous plant Arabidopsis thaliana contains homologs to all genes that encode enzymatic steps in the corresponding bacterial pathway, i.e. NAD biosynthesis I (from aspartate). Many of those homologous sequences are found in cDNA databases [PMID 14593172] which indicates their transcription and functional role as protein encoding genes. 

The first reaction is the conversion of L-aspartate to iminoaspartate catalyzed by the L-aspartate oxidase (AO). This enzyme has been partially purified from cotton [PMID 6338879]. The cDNA has also been isolated from Arabidopsis thaliana and its molecular function confirmed through functional complementation of L-aspartate oxidase deficient E. coli mutants (nadB-) [PMID 16698895]. It should be pointed out that the catalyzed reaction differs from the enzyme of the same name, assigned to EC 1.4.3.16, which deaminates L-aspartate forming oxaloacetate and NH3.

Comparable to the L-aspartate oxidase of Arabidopsis thaliana the quinolinate synthase (QS) of this plant has been identified using a genomic approach. It could be demonstrated that the recombinant protein complemented quinolinate synthase deficient E. coli mutants (nadA-) as well as the embryo-lethal phenotype of the homozygous allele in Arabidopsis [PMID 16698895].

The third reaction in the early steps of NAD biosynthesis from L-aspartate is catalyzed by quinolinate phosphoribosyltransferase (QPRtase) which has been isolated and characterized from different plants [PMID 4422841] [PMID 11198422] [PMID 16698895]. The enzyme catalyzes the formation of nicotinate mononucleotide (NaMN) the first intermediate that is also a component of the NAD recycling cycle [PMID 16714307].

The activity of the last two enzymes of the pathway, nicotinic-acid mononucleotide adenylyltransferase (NaMN-AT) and NAD synthase (NAD-S) has been determined in tobacco. For Arabidopsis thaliana those enzymes have been shown to exist as homologs in the genome, each of them encoded by a single gene [PMID 16698895] [PMID 14977569] but their biochemical function remains to be confirmed.
